# Bumetanide Action Pathway (SMP0000088, PW000328)

Organism: Homo sapiens
Category: Metabolite Pathway / Drug Action

## Summary
Bumetanide, trade name Bumex, is a loop diuretic that increases urine production by inhibiting the reabsorption of water in the nephron. In the thick ascending limb of the loop of Henle, the sodium-potassium-chloride cotransporter (NKCC2) is competitively inhibited at the chloride binding site blocking sodium transport from the lumen to the interstitium. This results in the lumen becoming hypertonic and a decreased osmotic gradient thereby reducing the water reabsorption. In the nephron, the think ascending limb reabsorbs 25% of sodium and is a good target for diuretics.

## Proteins
Sodium/potassium-transporting ATPase subunit alpha-3 (ATP1A3, P13637); Solute carrier family 22 member 2 (SLC22A2, O15244); ATPase, (Na+)/K+ transporting, beta 4 polypeptide (B7ZKV8); Chloride channel protein ClC-Ka (CLCNKA, P51800); Sodium/potassium-transporting ATPase subunit gamma (FXYD2, P54710); Large neutral amino acids transporter small subunit 2 (SLC7A8, Q9UHI5); Sodium/potassium-transporting ATPase subunit beta-3 (ATP1B3, P54709); Solute carrier family 12 member 6 (SLC12A6, Q9UHW9); Sodium- and chloride-dependent transporter XTRP3 (SLC6A20, Q9NP91); Solute carrier family 22 member 6 (SLC22A6, Q4U2R8); 4F2 cell-surface antigen heavy chain (SLC3A2, P08195); Y+L amino acid transporter 1 (SLC7A7, Q9UM01); Y+L amino acid transporter 2 (SLC7A6, Q92536); Sodium/potassium-transporting ATPase subunit beta-1 (ATP1B1, P05026); Amiloride-sensitive sodium channel subunit delta (SCNN1D, P51172); Solute carrier family 12 member 3 (SLC12A3, P55017); Amiloride-sensitive sodium channel subunit beta (SCNN1B, P51168); Sodium/potassium-transporting ATPase subunit beta-2 (ATP1B2, P14415); Excitatory amino acid transporter 3 (SLC1A1, P43005); Sodium/potassium-transporting ATPase subunit alpha-4 (ATP1A4, Q13733); Urea transporter 2 (SLC14A2, Q15849); Sodium/potassium-transporting ATPase subunit alpha-1 (ATP1A1, P05023); Sodium-coupled neutral amino acid transporter 4 (SLC38A4, Q969I6); Amiloride-sensitive sodium channel subunit alpha (SCNN1A, P37088); B(0,+)-type amino acid transporter 1 (SLC7A9, P82251); Neutral and basic amino acid transport protein rBAT (SLC3A1, Q07837); Large neutral amino acids transporter small subunit 1 (SLC7A5, Q01650); Mineralocorticoid receptor (NR3C2, P08235); Amiloride-sensitive sodium channel subunit gamma (SCNN1G, P51170); Sodium/potassium-transporting ATPase subunit alpha-2 (ATP1A2, P50993); Solute carrier family 12 member 1 (SLC12A1, Q13621)

## Metabolites
Aldosterone; Bumetanide; Chloride ion; Hydrogen carbonate; Imino acids; L-Amino acid; L-Cysteine; Large Neutral Amino Acids; Organic Anion; Organic Cation; Potassium; Sodium; Urea

## Steps
1. Transport: L-Cysteine [Extracellular Space] => L-Cysteine [Cytosol]; transporter: Neutral and basic amino acid transport protein rBAT/B(0,+)-type amino acid transporter 1 (SLC3A1, SLC7A9)
2. Transport: Bumetanide [Cytosol] => Bumetanide [Extracellular Space]; transporter: Solute carrier family 22 member 6 (SLC22A6)
3. Transport: Organic Anion [Cytosol] => Organic Anion [Extracellular Space]; transporter: Solute carrier family 22 member 6 (SLC22A6)
4. Transport: Chloride ion [Cytosol] + Potassium [Cytosol] => Chloride ion [Extracellular Space] + Potassium [Extracellular Space]; transporter: Solute carrier family 12 member 6 (SLC12A6)
5. Transport: Sodium [Extracellular Space] + 2 Chloride ion [Extracellular Space] + Potassium [Extracellular Space] => 2 Chloride ion [Cytosol] + Potassium [Cytosol] + Sodium [Cytosol]; transporter: Solute carrier family 12 member 1 (SLC12A1)
6. Transport: Sodium [Extracellular Space] + Chloride ion [Extracellular Space] => Chloride ion [Cytosol] + Sodium [Cytosol]; transporter: Solute carrier family 12 member 3 (SLC12A3)
7. Transport: Chloride ion [Cytosol] => Chloride ion [Extracellular Space]; transporter: Chloride channel protein ClC-Ka (CLCNKA)
8. Transport: Imino acids [Extracellular Space] + Sodium [Extracellular Space] + Chloride ion [Extracellular Space] => Imino acids [Cytosol] + Chloride ion [Cytosol] + Sodium [Cytosol]; transporter: Sodium- and chloride-dependent transporter XTRP3 (SLC6A20)
9. Transport: 3 Sodium [Cytosol] + 2 Potassium [Extracellular Space] => 3 Sodium [Extracellular Space] + 2 Potassium [Cytosol]; transporter: Sodium/potassium ATPase (ATP1B2, ATP1A1, ATP1B1, FXYD2, ATP1A4, ATP1A2, ATP1B3, ATP1A3)
10. Transport: Organic Cation [Cytosol] => Organic Cation [Extracellular Space]; transporter: Solute carrier family 22 member 2 (SLC22A2)
11. Transport: Sodium [Extracellular Space] => Sodium [Cytosol]; transporter: Epithelial Sodium Channel (SCNN1G, SCNN1D, SCNN1B, SCNN1A)
12. Transport: Large Neutral Amino Acids [Cytosol] => Large Neutral Amino Acids [Extracellular Space]; transporter: SLC3A2/4F2hc Large neutral amino acids transporter small subunit 1 (SLC7A5, SLC3A2), SLC3A2/4F2hc Large neutral amino acids transporter small subunit 2 (SLC7A8, SLC3A2)
13. Transport: Sodium [Extracellular Space] + L-Amino acid [Extracellular Space] => L-Amino acid [Cytosol] + Sodium [Cytosol]; transporter: Excitatory amino acid transporter 3 (SLC1A1)
14. Transport: L-Amino acid [Cytosol] + Sodium [Cytosol] => Sodium [Extracellular Space] + L-Amino acid [Extracellular Space]; transporter: Sodium-coupled neutral amino acid transporter 4 (SLC38A4)
15. Transport: L-Amino acid [Cytosol] + Sodium [Cytosol] => Sodium [Extracellular Space] + L-Amino acid [Extracellular Space]; transporter: SLC3A2/4F2hc Y+L amino acid transporter 2 (SLC3A2, SLC7A6), SLC3A2/4F2hc Y+L amino acid transporter 1 (SLC7A7, SLC3A2)
16. Transport: Hydrogen carbonate [Extracellular Space] => Hydrogen carbonate [Cytosol]
17. Transport: Hydrogen carbonate [Cytosol] => Hydrogen carbonate [Extracellular Space]
18. Transport: Urea [Cytosol] => Urea [Extracellular Space]; transporter: Urea transporter 2 (SLC14A2)
19. Transport: Urea [Extracellular Space] => Urea [Cytosol]; transporter: Urea transporter 2 (SLC14A2)

## Regulation
Inhibition (-): Bumetanide [Extracellular Space]; Bumetanide inhibition of Solute carrier family 12 member 3; Solute carrier family 12 member 1 (SLC12A1) [Cell Membrane]

## Linked pathways
Bumetanide inhibition of Solute carrier family 12 member 3; Transcription/Translation (SMP0000019) via Epithelial Sodium Channel, Sodium/potassium ATPase, Active Mineralocorticoid receptor (Homo sapiens)_Aldosterone

## References
PMID 10653443, PMID 1092541, PMID 15644426, PMID 17502342, PMID 15914676, PMID 8640224, PMID 16572171, PMID 21613606, PMID 8812482, PMID 12112667, PMID 8528245, PMID 2430951, PMID 7536695, PMID 14702039